Curated chemical-gene interactions, Comparative Toxicogenomics Database
Organism: Mus musculus

Interactions in context:
- the compound analog inhibits the reaction [Lipopolysaccharides results in increased expression of AIF1 protein] (PMID 29338785)
- the compound analog inhibits the reaction [Lipopolysaccharides results in increased expression of CD86 protein] (PMID 29338785)
- T 0070907 inhibits the reaction [the compound analog inhibits the reaction [lipopolysaccharide, E coli O55-B5 results in increased expression of IL1B mRNA]] (PMID 29338785)
- the compound analog inhibits the reaction [lipopolysaccharide, E coli O55-B5 results in increased expression of IL1B mRNA] (PMID 29338785)
- [the compound co-treated with 2-chloro-5-nitrobenzanilide] inhibits the reaction [lipopolysaccharide, E coli O55-B5 results in increased expression of IL1B mRNA] (PMID 29338785)
- T 0070907 inhibits the reaction [the compound analog inhibits the reaction [lipopolysaccharide, E coli O55-B5 results in increased expression of NOS2 mRNA]] (PMID 29338785)
- the compound analog inhibits the reaction [lipopolysaccharide, E coli O55-B5 results in increased expression of NOS2 mRNA] (PMID 29338785)
- the compound inhibits the reaction [lipopolysaccharide, E coli O55-B5 results in increased expression of NOS2 mRNA] (PMID 29338785)
- the compound inhibits the reaction [lipopolysaccharide, E coli O55-B5 results in decreased expression of PPARG protein] (PMID 29338785)
- the compound inhibits the reaction [lipopolysaccharide, E coli O55-B5 results in increased expression of PTGS2 mRNA] (PMID 29338785)
- the compound analog inhibits the reaction [Lipopolysaccharides results in decreased expression of TH protein] (PMID 29338785)
- the compound analog inhibits the reaction [lipopolysaccharide, E coli O55-B5 results in increased expression of TNF mRNA] (PMID 29338785)
- the compound inhibits the reaction [lipopolysaccharide, E coli O55-B5 results in increased expression of TNF mRNA] (PMID 29338785)
- the compound inhibits the reaction [lipopolysaccharide, E coli O55-B5 results in increased secretion of TNF protein] (PMID 29338785)

Effects on cell and tissue processes:
- the compound inhibits the reaction [Calcimycin results in increased cell death], in Embryo, Mammalian, Cerebral Cortex, Neurons, Cells, Cultured (PMID 22971837)
- the compound inhibits the reaction [Glutamic Acid results in decreased cellular metabolic process], in Hippocampus, Neurons, Cell Line, Transformed (PMID 22971837)
- T 0070907 inhibits the reaction [the compound inhibits the reaction [lipopolysaccharide, E coli O55-B5 results in increased microglial cell activation]], in Pars Compacta (PMID 29338785)
- T 0070907 inhibits the reaction [the compound inhibits the reaction [[lipopolysaccharide, E coli O55-B5 results in increased microglial cell activation] which results in increased expression of AIF1 protein]], in Pars Compacta (PMID 29338785)
- T 0070907 inhibits the reaction [the compound inhibits the reaction [[lipopolysaccharide, E coli O55-B5 results in increased microglial cell activation] which results in increased expression of CD68 protein]], in Pars Compacta (PMID 29338785)
- the compound inhibits the reaction [Lipopolysaccharides results in increased microglial cell activation], in Pars Compacta (PMID 29338785)
- the compound inhibits the reaction [[Lipopolysaccharides results in increased microglial cell activation] which results in increased expression of AIF1 protein], in Pars Compacta (PMID 29338785)
- the compound inhibits the reaction [[Lipopolysaccharides results in increased microglial cell activation] which results in increased expression of CD86 protein], in Pars Compacta (PMID 29338785)
- the compound inhibits the reaction [Lipopolysaccharides results in increased neuron death], in Pars Compacta, Neuropil (PMID 29338785)
- the compound inhibits the reaction [[Lipopolysaccharides results in increased neuron death] which results in decreased expression of TH protein], in Pars Compacta, Neuropil (PMID 29338785)

Compound: VCE-003 (MeSH C581223)
